Tumor-infiltrating T-regulatory cells adapt to altered metabolism to promote tumor-immune escape
Tumor-infiltrating T-regulatory cells adapt to altered metabolism to promote tumor-immune escape. Tania Sarkar, et al. Curr Res Immunol. 2021;2:132-141. PMC9040151, F3

Overview of metabolism of effector T cells and the reprogrammed metabolism of tumor-infiltrating Tregs: Under normal condition, activated effector T cells highly express GLUT1 (glucose transporter) and c-Myc which supports the glycolytic pathway through which these effector cells survive in normal conditions. In TME this dependency on glycolysis becomes fatal for effector T cells as in the high lactate low glucose tumor microenvironment, they face a redox imbalance and thus a key regulatory enzyme of glycolysis, GAPDH can not function. Whereas in Tregs FOXP3 blocks the expression of c-Myc and this can be one possible mechanism of this metabolic shift from glucose to fatty acid dependency. Tumor-infiltrating Tregs oxidize NADH to NAD+ through the coupled action of ETC and TCA cycle. And as a result, the effector T cells which are dependent on glucose for their growth and maintenance cannot survive in low glucose lactate rich tumor microenvironment. (Created in BioRender.com).
